Type: protein
Organism: Homo sapiens

Targets:
[this protein] up-regulates the activity of BCL2 by dephosphorylation at Ser87. PMID 15225643
[this protein] up-regulates the activity of CHEK2 by dephosphorylation at Thr68. PMID 16596250
[this protein] up-regulates the activity of HDAC7 by dephosphorylation at Ser155, Ser181, Ser358, Ser486. PMID 18339811
[this protein] up-regulates the activity of MDM2 by dephosphorylation at Thr216. PMID 11983168
[this protein] up-regulates MDM2 by dephosphorylation at Thr216. PMID 11983168
[this protein] stabilizes TP53 by dephosphorylation at Thr55, Ser37. PMID 17245430, PMID 14712210
[this protein] down-regulates the activity of AKT (protein family) by dephosphorylation. PMID 18160256
[this protein] down-regulates AKT (protein family) by dephosphorylation. PMID 8650155
[this protein] down-regulates AKT1 by dephosphorylation. PMID 8650155
[this protein] down-regulates AKT2 by dephosphorylation. PMID 8650155
[this protein] down-regulates the activity of AKT3 by dephosphorylation at Ser474, Thr309, Thr305, Ser472. PMID 18160256
[this protein] down-regulates the activity of ATM by dephosphorylation at Ser1981. PMID 15510216
[this protein] down-regulates the activity of CARD11 by dephosphorylation at Ser644. PMID 21157432
[this protein] down-regulates the activity of CHEK1 by dephosphorylation at Ser317, Ser345. PMID 17015476
[this protein] down-regulates the activity of ELF1 by dephosphorylation at Thr231. PMID 18714041
[this protein] down-regulates the activity of IKBKB by dephosphorylation at Ser177, Ser181. PMID 19607706
[this protein] down-regulates the activity of MAPK1 by dephosphorylation at Thr185. PMID 7780739
[this protein] down-regulates MYC by dephosphorylation at Ser62. PMID 16987807
[this protein] down-regulates the activity of PAK1 by dephosphorylation at Ser57, Thr423, Ser199. PMID 18586681
[this protein] down-regulates the activity of PRKCB by dephosphorylation at Ser660, Thr641. PMID 15880462, PMID 8749392
[this protein] down-regulates the activity of PRKCB by dephosphorylation at Thr500. PMID 8749392
[this protein] down-regulates the activity of PRKCD by dephosphorylation at Thr507, Ser664, Ser645. PMID 11959144
[this protein] down-regulates RALA by dephosphorylation at Ser194, Ser183. PMID 17540176
[this protein] down-regulates the activity of SNCA by dephosphorylation at Ser129. PMID 21562258
[this protein] down-regulates the activity of TRAF2 by dephosphorylation at Thr117. PMID 17188031
[this protein] acts, with unknown effect, on KRT8 by dephosphorylation at Ser432. PMID 16554440
[this protein] acts, with unknown effect, on PPP1R1A by dephosphorylation at Ser67. PMID 11278334

Regulator: PPP2CB
Identifier: P62714
Protein name: Serine/threonine-protein phosphatase 2A catalytic subunit beta isoform